EC 2.4.1.100: 2,1-fructan:2,1-fructan 1-fructosyltransferase (BRENDA) (part 1 of 2)
Reaction: [beta-D-fructosyl-(2->1)-]m + [beta-D-fructosyl-(2->1)-]n = [beta-D-fructosyl-(2->1)-]m-1 + [beta-D-fructosyl-(2->1)-]n+1
Class: Transferases > Glycosyltransferases > Hexosyltransferases
Synonyms: 1,2-beta-D-fructan:1,2-beta-D-fructan 1F-beta-D-fructosyltransferase, 1,2-beta-fructan 1F-fructosyltransferase, 1-FFT, 6G-FFT/1-FFT, FFT, fructan:fructan 1-fructosyl transferase, fructan:fructan 1-fructosyltransferase, fructan:fructan 6G-fructosyltransferase/fructan:fructan 1-fructosyltransferase, fructan:fructan fructosyl transferase, fructosyltransferase, 1,2-beta-D-fructan 1F-, high DP 1-FFT, high DP fructan:fructan 1-fructosyl transferase, Wft3
MetaCyc pathways: fructan biosynthesis

Henry, R.J.; Darbyshire, B. Sucrose:sucrose fructosyltransferase and fructan:fructan fructosyltransferase from Allium cepa (1980), Phytochemistry, 19, 1017-1020.
Organisms: Allium cepa
Substrates and products: 6-kestose + 1-kestose + sucrose -> mixture of tetrasacharides of beta-2,6- and beta-2,1-linked fructans; [beta-D-fructosyl-(2->1)-]m + [beta-D-fructosyl-(2->1)-]n -> [beta-D-fructosyl-(2->1)-]m-1 + [beta-D-fructosyl-(2->1)-]n+1 (product: the enzyme produces tetrasaccharides and higher polymers from trisaccharide)
Source tissue: leaf base (inner leaf base)

Luescher, M.; Frehner, M.; Noesberger, J. Purification and characterization of fructan:fructan fructosyltransferase from Jerusalem artichoke (Helianthus tuberosus K.) (1993), New Phytol., 123, 717-724.
Organisms: Helianthus tuberosus
Substrates and products: sucrose + 1-kestose -> 1,1-nystose; [beta-D-fructosyl-(2->1)-]m + [beta-D-fructosyl-(2->1)-]n -> [beta-D-fructosyl-(2->1)-]m-1 + [beta-D-fructosyl-(2->1)-]n+1 (1-kestose is an efficient donor of fructosyl units to sucrose); [beta-D-fructosyl-(2->1)-]m + [beta-D-fructosyl-(2->1)-]n -> [beta-D-fructosyl-(2->1)-]m-1 + [beta-D-fructosyl-(2->1)-]n+1 (1-kestose-dependent nystose production); [beta-D-fructosyl-(2->1)-]m + [beta-D-fructosyl-(2->1)-]n -> [beta-D-fructosyl-(2->1)-]m-1 + [beta-D-fructosyl-(2->1)-]n+1 (transfers fructosyl groups from oligofructans (degree of polymerization: 3-8) of the inulin series)
KM: 0.2 mM for sucrose
Source tissue: tuber
Molecular weight: 72800 Da (non-denaturing gel electrophoresis)
pH optimum: 6.5
Thermal stability: 40 °C (1 h, up to 20% loss of activity below)

Luescher, M.; Frehner, M.; Noesberger, J. Purification and some properties of fructan:fructan fructosyltransferase from dandelion (Taraxacum officinale Weber) (1993), New Phytol., 123, 437-442.
Organisms: Taraxacum officinale, Taraxacum officinale Weber
Protein: Weber [Taraxacum officinale, Taraxacum officinale Weber]
Substrates and products: [beta-D-fructosyl-(2->1)-]m + [beta-D-fructosyl-(2->1)-]n -> [beta-D-fructosyl-(2->1)-]m-1 + [beta-D-fructosyl-(2->1)-]n+1 (1-kestose-dependent nystose production) [Taraxacum officinale, Taraxacum officinale Weber]; [beta-D-fructosyl-(2->1)-]m + [beta-D-fructosyl-(2->1)-]n -> [beta-D-fructosyl-(2->1)-]m-1 + [beta-D-fructosyl-(2->1)-]n+1 (active on different oligofructans of the inulin series) [Taraxacum officinale, Taraxacum officinale Weber]
Post-translational modification: glycoprotein [Taraxacum officinale]
Subunits: x * 49000, SDS-PAGE [Taraxacum officinale]
Molecular weight: 49000 Da (x * 49000, SDS-PAGE) [Taraxacum officinale]
pH optimum: 6.5 [Taraxacum officinale]
Thermal stability: 30 °C (1 h, stable) [Taraxacum officinale]

Jeong, B.R.; Housley, T.L. Purification and characterization of wheat beta(2->1) fructan:fructan fructosyl transferase activity (1992), Plant Physiol., 100, 199-204.
Organisms: Triticum aestivum
Natural substrates and products: [beta-D-fructosyl-(2->1)-]m + [beta-D-fructosyl-(2->1)-]n; comment, then products: role of enzyme in synthesis of fructan (not stated)
Substrates and products: 1-kestose + 1-kestose -> 1,1-nystose + 1,1,1-logose inulin-type tetra- and pentasaccharides; 1-kestose + 6-kestose -> 1,6-nystose + 6,1-nystose; sucrose + 1-kestose -> 1,1-nystose; [beta-D-fructosyl-(2->1)-]m + [beta-D-fructosyl-(2->1)-]n enzyme is specific for fructosyl transfer from beta-2,1-linked 1-kestose or fructan to sucrose and beta-2,1-fructosyl transfer to other fructans; products: [beta-D-fructosyl-(2->1)-]m-1 + [beta-D-fructosyl-(2->1)-]n+1; [beta-D-fructosyl-(2->1)-]m + [beta-D-fructosyl-(2->1)-]n role of enzyme in synthesis of fructan; products: (not stated)
Source tissue: leaf blade
Temperature optimum: 30
Temperature Range [°C]: 5 40 5°C: about 70% of maximal activity, 40°C: about 75% of maximal activity
pH Optimum: 6.5
pH Range: 5 8 pH 5.0: about 70% of maximal activity, pH 8.0: about 65% of maximal activity

St.John, J.A.; Bonnett, G.D.; Simpson, R.J.; Tanner, G.J. A fructan: fructan fructosyltransferase activity from Lolium rigidum (1997), New Phytol., 135, 235-247.
Organisms: Lolium rigidum
Protein: gaudin
Substrates and products: 1-kestose + 1-kestose -> 1,1-nystose + 1,1,1-logose; 6G-kestose + 6G-kestose -> ?; 6G-kestose + sucrose -> tetrasaccharide (product: some synthesis of 1-kestose and resynthesis of 6G-kestose also occurs); sucrose + 1-kestose -> 1-kestose + 6G-kestose + tetrasaccharide (product: transfer of fructosyl residue from 1-kestose to sucrose results in resynthesis of 1-kestose. Tetrasaccharides and 6G-kestose are also synthesized); [beta-D-fructosyl-(2->1)-]m + [beta-D-fructosyl-(2->1)-]n -> [beta-D-fructosyl-(2->1)-]m-1 + [beta-D-fructosyl-(2->1)-]n+1
Source tissue: leaf
Molecular weight: 50000 Da (gel filtration)

St.John, J.A.; Sims, I.M.; Bonnett, G.D.; Simpson, R.J. Identification of products formed by a fructan:fructan fructosyltransferase activity from Lolium rigidum (1997), New Phytol., 135, 249-257.
Organisms: Lolium rigidum
Substrates and products: 1-kestose + 1-kestose -> 1,1-nystose + 1,1,1-logose; [beta-D-fructosyl-(2->1)-]m + [beta-D-fructosyl-(2->1)-]n -> [beta-D-fructosyl-(2->1)-]m-1 + [beta-D-fructosyl-(2->1)-]n+1

Koops, A.J.; Jonker, H.H. Purification and characterization of the enzymes of fructan biosynthesis in tubers of Helianthus tuberosus Colombia. I. Fructan:fructan fructosyl transferase (1994), J. Exp. Bot., 45, 1623-1631.
Organisms: Helianthus tuberosus, Helianthus tuberosus Colombia
Protein: Colombia [Helianthus tuberosus, Helianthus tuberosus Colombia]
Natural substrates and products: [beta-D-fructosyl-(2->1)-]m + [beta-D-fructosyl-(2->1)-]n -> ? (the enzyme is involved in the synthesis of beta-2,1-linked fructose polymers) [Helianthus tuberosus, Helianthus tuberosus Colombia]
Substrates and products: [beta-D-fructosyl-(2->1)-]m + [beta-D-fructosyl-(2->1)-]n -> [beta-D-fructosyl-(2->1)-]m-1 + [beta-D-fructosyl-(2->1)-]n+1 [Helianthus tuberosus, Helianthus tuberosus Colombia]
Source tissue: tuber [Helianthus tuberosus]
Subunits: monomer (1 * 70000, SDS-PAGE) [Helianthus tuberosus]
Molecular weight: 70000 Da [Helianthus tuberosus]
pH optimum: 5.5-7 [Helianthus tuberosus]
Temperature optimum: 25-35 °C [Helianthus tuberosus]

Van Den Ende, W.; Van Laere, A. De-novo synthesis of fructans from sucrose in vitro by a combination of two purified enzymes (sucrose:sucrose 1-fructosyl transferase and fructan:fructan 1-fructosyl transferase) from chicory roots (Cichorium intybus) (1996), Planta, 200, 335-342.
Organisms: Cichorium intybus
Protein: L. var. foliosum cv. Flash
Natural substrates and products: [beta-D-fructosyl-(2->1)-]m + [beta-D-fructosyl-(2->1)-]n -> ? (in combination with the purified chicory root sucrose:sucrose 1-fructosyl transferase, i.e. EC 2.4.1.99, the enzyme synthesizes a range of naturally occuring chicory fructans from sucrose as the sole substrate)
Substrates and products: [beta-D-fructosyl-(2->1)-]m + [beta-D-fructosyl-(2->1)-]n -> [beta-D-fructosyl-(2->1)-]m-1 + [beta-D-fructosyl-(2->1)-]n+1
Source tissue: root

Itaya, N.M.; Machado de Carvalho, M.A.; Figueiredo-Ribeiro, R.D.C.L. Fructosyl transferase and hydrolase activities in rhizophores and tuberous roots upon growth of Polymnia sonchifolia (Asteraceae) (2002), Physiol. Plant., 116, 451-459.
Organisms: Polymnia sonchifolia
Natural substrates and products: [beta-D-fructosyl-(2->1)-]m + [beta-D-fructosyl-(2->1)-]n -> ? (the enzyme might be involved in chain length distribution of the fructan molecules found in rhizophores and in tuberous roots)
Substrates and products: [beta-D-fructosyl-(2->1)-]m + [beta-D-fructosyl-(2->1)-]n -> [beta-D-fructosyl-(2->1)-]m-1 + [beta-D-fructosyl-(2->1)-]n+1
Source tissue: rhizophore; tuberous root

Van den Ende, W.; Van Wonterghem, D.; Verhaert, P.; Dewil, E.; Van Laere, A. Purification and characterization of fructan: fructan fructosyl transferase from chicory roots (1996), Planta, 199, 493-502.
Organisms: Cichorium intybus
Protein: L. var. foliosum cv. Flash
Substrates and products: 1,1-nystose + 1,1-nystose -> sucrose + 1-kestose + oligofructan DP5 + oligofructan DP6; 1-kestose + 1-kestose -> 1,1-nystose + 1,1,1-logose (product: 1,1-nystose + sucrose + oligofructans DP5 and DP6); sucrose + 1,1-nystose -> ?; sucrose + 1-kestose -> 1,1-nystose; sucrose + inulin -> oligosaccharide; sucrose + oligofructan -> ?; [beta-D-fructosyl-(2->1)-]m + [beta-D-fructosyl-(2->1)-]n -> [beta-D-fructosyl-(2->1)-]m-1 + [beta-D-fructosyl-(2->1)-]n+1
Inhibitors (-): Ag+; Cu2+; Hg2+; sucrose (competitive inhibitor of donor substrates at 8-50 mM); Zn2+
Ki: 15 mM for sucrose
KM: 119 mM for 1-kestose; 152 mM for 1,1-nystose
Specific activity: 14.5 µmol/min/mg
Source tissue: root
Post-translational modification: glycoprotein
Subunits: dimer (1 * 17000 + 1 * 52000, SDS-PAGE)
Molecular weight: 17000 Da (1 * 17000 + 1 * 52000, SDS-PAGE); 52000 Da (1 * 17000 + 1 * 52000, SDS-PAGE); 69000 Da (gel filtration)
pH optimum: 5.5-6.5

Van den Ende, W.; De Roover, J.; Van Laere, A. Effect of nitrogen concentration on fructan and fructan-metabolizing enzymes in young chicory plants (Cichorium intybus) (1999), Physiol. Plant., 105, 2-8.
Organisms: Cichorium intybus
Protein: L. var. foliosum cv. Flash
Natural substrates and products: [beta-D-fructosyl-(2->1)-]m + [beta-D-fructosyl-(2->1)-]n -> ? (EC 2.4.1.100, EC 2.4.1.99 and EC 3.2.1.26 simultaneously control fructan in young chicory roots)
Substrates and products: [beta-D-fructosyl-(2->1)-]m + [beta-D-fructosyl-(2->1)-]n -> [beta-D-fructosyl-(2->1)-]m-1 + [beta-D-fructosyl-(2->1)-]n+1
Source tissue: plantlet (effect of nitrogen concentration)

Van den Ende, W.; De Roover, J.; Van Laere, A. In vitro synthesis of fructofuranosyl-only oligosaccharides from inulin and fructose by purified chicory root fructan:fructan fructosyl transferase (1996), Physiol. Plant., 97, 346-352.
Organisms: Cichorium intybus
Substrates and products: fructose + inulin -> oligosaccharide (product: reducing fructofuranosyl-only oligosaccharides); fructofuranosyl-only oligosaccharides can be synthesized in vitro from fructose and inulin; sucrose + inulin -> oligosaccharide (product: as a series of non-reducing beta-(2, 1)-glucofructo-oligosaccharides); [beta-D-fructosyl-(2->1)-]m + [beta-D-fructosyl-(2->1)-]n -> [beta-D-fructosyl-(2->1)-]m-1 + [beta-D-fructosyl-(2->1)-]n+1
Inhibitors (-): sucrose (competitive inhibitor at high concentrations)
KM: 199 mM for fructose
Source tissue: root

Luescher, M.; Erdin, C.; Sprenger, N.; Hochstrasser, U.; Boller, T.; Wiemken, A. Inulin synthesis by a combination of purified fructosyltransferases from tubers of Helianthus tuberosus (1996), FEBS Lett., 385, 39-42.
Organisms: Helianthus tuberosus
Substrates and products: enzyme is inactive when incubated individually with sucrose; in combination EC 2.4.1.99 and EC 2.4.1.100 can synthesize long-chain inulins in vitro from sucrose; [beta-D-fructosyl-(2->1)-]m + [beta-D-fructosyl-(2->1)-]n -> [beta-D-fructosyl-(2->1)-]m-1 + [beta-D-fructosyl-(2->1)-]n+1
Source tissue: tuber

Benkeblia, N.; Onodera, S.; Shiomi, N. Effect of temperature and storage time on fructosyltransferase activities (1-FFT and 6G-FFT) in onion bulb tissues (2003), Acta Agric. Scand. Sect. B, 53, 211-214.
Organisms: Allium cepa
Protein: enzyme activity increases during first 14 weeks of storage of plant
Substrates and products: 1-kestose -> 1F,6G-di-beta-D-fructofuranosylsucrose + nystose
Application: agriculture (effect of temperature and storage time of plant on enzyme activity)

Fujishima, M.; Sakai, H.; Ueno, K.; Takahashi, N.; Onodera, S.; Benkeblia, N.; Shiomi, N. Purification and characterization of a fructosyltransferase from onion bulbs and its key role in the synthesis of fructo-oligosaccharides in vivo (2005), New Phytol., 165, 513-524.
Organisms: Allium cepa
Natural substrates and products: plays an important role in the synthesis of inulin and inulinneo-series fructo-oligosaccharides in onion bulb
Substrates and products: 1-kestose -> 1F,6G-di-beta-D-fructofuranosylsucrose + nystose (product: plus a small amount of neokestose); nystose -> 1F(1-beta-D-fructofuranosyl)2-6G-beta-D-fructofuranosysucrose + 1F(1-beta-D-fructofuranosyl)3sucrose
Activators (+): sodium deoxycholate; Triton X-100; Tween-80
Inhibitors (-): Ag+ (1 mM, 100% inhibition); CuSO4 (1 mM, 22% inhibition); EDTA (1 mM, 25% inhibition); Hg2+ (1 mM, 100% inhibition); p-chloromercuribenzoate (0.1 mM, 97% inhibition); Sodium dodecyl sulfate (1 mM, 45% inhibition)
KM: 18 mM for 1-kestose (pH 5.5, 30°C); 440 mM for nystose (pH 5.5, 30°C)
Specific activity: 11.63 µmol/min/mg (pH 5.5, 30°C)
Source tissue: bulb
Subunits: N-terminal amino acid sequence
Molecular weight: 66000 Da (gel filtration)
pH optimum: 5.6-8 (isoelectric focusing)
pH stability: 5.3-6.3 (30°C, stable for 30 min)
Thermal stability: 20-40 °C (stable for 15 min); 50 °C (inactivation above)

Vergauwen, R.; Van Laere, A.; Van den Ende, W. Properties of fructan:fructan 1-fructosyltransferases from chicory and globe thistle, two asteracean plants storing greatly different types of inulin (2003), Plant Physiol., 133, 391-401.
Organisms: Cichorium intybus, Echinops ritro
Reaction and mechanism: [beta-D-fructosyl-(2->1)-]m + [beta-D-fructosyl-(2->1)-]n = [beta-D-fructosyl-(2->1)-]m-1 + [beta-D-fructosyl-(2->1)-]n+1 (ping-pong mechansim) [Cichorium intybus, Echinops ritro]
Substrates and products: 1-kestose -> ? (low affinity substrate) [Echinops ritro]; 2 1-kestose -> inulin + H2O (product: up to DP 14) [Cichorium intybus]; D-Fructose -> ? (low affinity substrate) [Echinops ritro]; fructose -> ? [Cichorium intybus]; inulin -> ? (high affinity substrate) [Echinops ritro]; species-specific fructan pattern within the Asteraceae can be explained by the different charcteristics of their respective 1-FFT enzymes [Cichorium intybus, Echinops ritro]; sucrose -> ? [Cichorium intybus]; sucrose -> ? (low affinity substrate) [Echinops ritro]

Kawakami, A.; Yoshida, M. Fructan:fructan 1-fructosyltransferase, a key enzyme for biosynthesis of graminan oligomers in hardened wheat (2005), Planta, 223, 90-104.
Organisms: Triticum aestivum
Protein: bifunctional enzyme with additional activity of EC 2.4.1.99, expression in Saccharomyces cerevisisae
Substrates and products: 1,1,1-kestopentaose -> inulin (product: oligomers of up to DP 7); 1,1-kestotetraose -> inulin (product: oligomers of up to DP 7); 1-kestotriose -> inulin (product: oligomers of up to DP 6); sucrose -> ?
Names used: 1-FFT; Wft3

Portes, M.T.; Carvalho, M.A. Spatial distribution of fructans and fructan metabolizing enzymes in rhizophores of Vernonia herbacea (Vell.) Rusby (Asteraceae) in different developmental phases (2006), Plant Sci., 170, 624-633.
Organisms: Vernonia herbacea
Substrates and products: 1-kestose + 1-kestose -> 1,1-nystose + 1,1,1-logose
Source tissue: rhizophore (present in all the developmental phases and regions of the rhizophore. Higher values in the distal region which decreased towards the proximal region. Low 1-FFT activity in the vegetative phase and high activity in the sprouting phase)
Names used: 1-FFT

Van den Ende, W.; Clerens, S.; Vergauwen, R.; Boogaerts, D.; Le Roy, K.; Arckens, L.; Van Laere, A. Cloning and functional analysis of a high DP fructan:fructan 1-fructosyl transferase from Echinops ritro (Asteraceae): comparison of the native and recombinant enzymes (2006), J. Exp. Bot., 57, 775-789.
Organisms: Echinops ritro
Protein: fft (Q0PCC9)
Substrates and products: [beta-D-fructosyl-(2->1)-]m + [beta-D-fructosyl-(2->1)-]n -> [beta-D-fructosyl-(2->1)-]m-1 + [beta-D-fructosyl-(2->1)-]n+1
Source tissue: root
Subunits: dimer (1 * 19000 + 1 * 52000, SDS-PAGE)
Molecular weight: 19000 Da (1 * 19000 + 1 * 52000, SDS-PAGE); 52000 Da (1 * 19000 + 1 * 52000, SDS-PAGE)
Cloning: expression in Pichia pastoris. The recombinant enzyme is a functional 1-FFT lacking invertase and sucrose:sucrose 1-fructosyl transferase activities, but shows a small intrinsic fructan exohydrolase activity
Application: agriculture (introduction of the high DP 1-FFT gene in chicory, a crop widely used for inulin extraction, could lead to an increase in degree of polymerization which is useful for a number of specific industrial applications); synthesis (the enzyme might be suitable for both fructo-oligosaccharides and high degree of polymerization inulin production in bioreactors)
Names used: 1-FFT; high DP 1-FFT; high DP fructan:fructan 1-fructosyl transferase

Van den Ende, W.; Van Laere, A.; Le Roy, K.; Vergauwen, R.; Boogaerts, D.; Figueiredo-Ribeiro, R.C.; Machado de Carvalho, M.A. Molecular cloning and characterization of a high DP fructan: Fructan 1-fructosyl transferase from Viguiera discolor (Asteraceae) and its heterologous expression in Pichia pastoris (2005), Physiol. Plant., 125, 419-429.
Organisms: Viguiera discolor
Protein: fft (Q2WEC6)
Substrates and products: the enzyme shows no invertase activity and sucrose: sucrose 1-fructosyl transferase (EC 2.4.1.99) activity in vitro; [beta-D-fructosyl-(2->1)-]m + [beta-D-fructosyl-(2->1)-]n -> [beta-D-fructosyl-(2->1)-]m-1 + [beta-D-fructosyl-(2->1)-]n+1 (inulins with degree of polymerization above 6 are much better substrates than sucrose or oligo-fructans with a lower degree of polymerization)
Cloning: heterologous expression in Pichia pastoris
Application: synthesis (because inulin-type fructans with a high degree of polymerization show superior properties for specific food and non-food applications, the hDP 1-FFT gene from Viguiera discolor has potential for the production of inulin with a high degree of polymerization in vitro or in transgenic crops)
Names used: high DP fructan:fructan 1-fructosyl transferase

Narai-Kanayama, A.; Tokita, N.; Aso, K. Dependence of fructooligosaccharide content on activity of fructooligosaccharide-metabolizing enzymes in yacon (Smallanthus sonchifolius) tuberous roots during storage (2007), J. Food Sci., 72, S381-S387.
Organisms: Smallanthus sonchifolius
Source tissue: root (tuberous root. Continuous decline of fructooligosaccharides of low degree of polymerization during storage is mainly due to the activity of fructan 1-exohydrolase and less due to the activity of 2,1-fructan:2,1-fructan 1-fructosyltransferase)
Application: nutrition (continuous decline of fructooligosaccharides of low degree of polymerization during storage of tuberous roots is mainly due to the activity of fructan 1-exohydrolase and less due to the activity of 2,1-fructan:2,1-fructan 1-fructosyltransferase)

Shiomi, N.; Benkeblia, N.; Onodera, S.; Omori, T.; Takahashi, N.; Fujishima, M.; Yoshihira, T.; Kosaka, S. Saccharide and fructooligosaccharide contents, and invertase, 1-KHE, 1-SST, 1-FET and 6G-FFT activities in green asparagus spears during storage: effects of temperature and spear portion (2007), J. Appl. Glycosci., 54, 187-194.
Organisms: Asparagus officinalis, Asparagus officinalis HLA-7
Source tissue: spear (green spear. Activity of 2,1-fructan:2,1-fructan 1-fructosyltransferase is high in the top portion and decreases during storage, while in the middle and bottom portions, its activity varies slightly. The ratio of 6G-fructosyltransferase and 2,1-fructan:2,1-fructan 1-fructosyltransferase is independent of temperature) [Asparagus officinalis]
Application: nutrition (activity of 2,1-fructan:2,1-fructan 1-fructosyltransferase is high in the top portion of asparagus spear and decreases during storage, while in the middle and bottom portions, its activity varies slightly. The ratio of 6G-fructosyltransferase and 2,1-fructan:2,1-fructan 1-fructosyltransferase is independent of temperature) [Asparagus officinalis]

Kusch, U.; Harms, K.; Rausch, T.; Greiner, S. Inhibitors of plant invertases do not affect the structurally related enzymes of fructan metabolism (2009), New Phytol., 181, 601-612.
Organisms: Cichorium intybus
Substrates and products: 1-kestotriose -> 1,1-kestotetraose + ? (the enzyme transfers fructose moieties from and to 1-kestotriose or larger fructans)
Inhibitors (-): cell wall/vacuolar inhibitor of fructosidase (0.001 mg) does not inhibit 1-FFT activity
Specific activity: 0.011 µmol/min/mg (in 50 mM Na-acetate, pH 5.2, and 0.02% Na-azide for 60 min at 30°C)
Cloning: expressed in leaves of Nicotiana benthamiana
Names used: 1-FFT; fructan:fructan 1-fructosyltransferase

Schroeven, L.; Lammens, W.; Kawakami, A.; Yoshida, M.; Van Laere, A.; Van den Ende, W. Creating S-type characteristics in the F-type enzyme fructan:fructan 1-fructosyltransferase of Triticum aestivum L (2009), J. Exp. Bot., 60, 3687-3696.
Organisms: Triticum aestivum
Protein: 1-FFT-A (Q4AEI9)
Substrates and products: 1-kestotriose + sucrose -> 1,1-nystose (the wild type enzyme clearly prefers 1-kestotriose over sucrose); [beta-D-fructosyl-(2->1)-]m + [beta-D-fructosyl-(2->1)-]n -> [beta-D-fructosyl-(2->1)-]m-1 + [beta-D-fructosyl-(2->1)-]n+1 (the enzyme preferentially uses fructan as the donor substrate)
KM: 197 mM for sucrose (mutant enzyme D281Y, in 50 mM sodium acetate buffer pH 5.0, at 30°C); 203 mM for sucrose (wild type enzyme, in 50 mM sodium acetate buffer pH 5.0, at 30°C); 233 mM for 1-kestotriose (wild type enzyme, in 50 mM sodium acetate buffer pH 5.0, at 30°C); 377 mM for 1-kestotriose (mutant enzyme D281Y, in 50 mM sodium acetate buffer pH 5.0, at 30°C)
Variants: D281Y (the mutation restores the tight H-bond network and introduces typical S-type enzyme characteristics like producing similar amounts of 1-kestotriose compared to sucrose:sucrose 1-fructosyltransferases)
Cloning: expressed in Pichia pastoris
Purification: Fast Desalting column chromatography
Names used: 1-FFT; fructan:fructan 1-fructosyltransferase

Kusch, U.; Greiner, S.; Steininger, H.; Meyer, A.D.; Corbiere-Divialle, H.; Harms, K.; Rausch, T. Dissecting the regulation of fructan metabolism in chicory (Cichorium intybus) hairy roots (2009), New Phytol., 184, 127-140.
Organisms: Cichorium intybus
Substrates and products: [beta-D-fructosyl-(2->1)-]m + [beta-D-fructosyl-(2->1)-]n -> [beta-D-fructosyl-(2->1)-]m-1 + [beta-D-fructosyl-(2->1)-]n+1
Expression: down-regulated (treatment with the calcium channel blocker LaCl3 prevents the induction of 1-FFT, the calmodulin antagonist W7 decreases the induction of 1-FFT, genistein and staurosporine reduce the expression of 1-FFT, endothal and cantharidin strongly repress the induction of 1-FFT in a very similar manner); increasing the carbon availability by increasing the sucrose concentration from 3 to 6% (w/v) does not result in sustained 1-FFT induction, LY-294002 does not affect the induction of 1-FFT expression; up-regulated (expression of 1-FFT is strongly induced upon transfer to high-carbon/low-nitrogen medium, limiting nitrogen supply by lowering KNO3 and (NH4)2SO4 concentrations to 5 and 0.2 mM, respectively, under an elevated sucrose concentration (6%), results in a strong increase in transcript level for 1-FFT, 1-FFT expression is transiently and only moderately induced during the first 24 h of cold exposure)
Source tissue: hairy root
Names used: 1-FFT; fructan:fructan 1-fructosyltransferase

Lasseur, B.; Schroeven, L.; Lammens, W.; Le Roy, K.; Spangenberg, G.; Manduzio, H.; Vergauwen, R.; Lothier, J.; Prudhomme, M.P.; Van den Ende, W. Transforming a fructan:fructan 6G-fructosyltransferase from perennial ryegrass into a sucrose:sucrose 1-fructosyltransferase (2009), Plant Physiol., 149, 327-339.
Organisms: Lolium perenne
Protein: Q8S337 (perennial ryegrass)
Substrates and products: 1-kestose + 1-kestose -> D-sucrose + 1,1-nystose (1-FFT activity); a minor 1-SST activity is only found with D-sucrose as a single substrate if there is no 1-kestose available, while 1-kestose hydrolytic activity becomes gradually more important at low concentrations; the bifunctional 6G-FFT/1-FFT uses 1-kestotriose as a preferential donor substrate and can create both a beta(2->1) linkage between two fructosyl residues and a beta(2->6) linkage between one fructosyl residue and one glucosyl residue
KM: 976 mM for D-sucrose (mutant enzyme N340D/W343R/S415N, in 50 mM sodium acetate buffer, pH 5.0, at 30°C)
Variants: N340D (the mutant shows only very low overall activity levels); N340D/S415N (the mutant shows similar properties to the W343R mutant, but the 1-nystose/neoketose ratio is decreased); N340D/W343R (the mutant shows 6G-FFT and 1-FFT activities that hold the middle between those of the N340D and W343R single mutants); N340D/W343R/S415N (the triple mutant gains the characteristic of using sucrose as a donor substrate, at the same time, this mutant can still use 1-kestose as a donor substrate, but in a much less efficient way than the wild type); S415N (the mutant shows slightly lower 6G-FFT/1-FFT activities, but the ratio between the main reaction products is not significantly affected); W343R (the mutant shows a wild type1-FFT activity but a largely reduced 6G-FFT activity)
Stability: several attempts to purify 6G-FFT/1-FFT are unsuccessful, probably due to the instability of the enzyme and/or the rather low concentration in the yeast's expression medium
Cloning: expressed in Pichia pastoris
Purification: ammonium sulfate precipitation, several attempts (concanavalin A, Mono Q, Mono S) to further purify 6G-FFT/1-FFT are unsuccessful, probably due to the instability of the enzyme and/or the rather low concentration in the yeasts expression medium
Names used: 6G-FFT/1-FFT; fructan:fructan 6G-fructosyltransferase/fructan:fructan 1-fructosyltransferase

Imahori, Y.; Kitamura, N.; Kobayashi, S.; Takihara, T.; Ose, K.; Ueda, Y. Changes in fructooligosaccaride composition and related enzyme activities of burdock root during low-temperature storage (2010), Postharvest Biol. Technol., 55, 15-20.
Organisms: Arctium lappa
Protein: burdock
Substrates and products: 1-kestose -> 1,1-nystose + ?
Source tissue: root
Storage: 1°C, 8 weeks, an increase in 1-FFT activity is detected
Names used: 1-FFT; fructan:fructan 1-fructosyl transferase

Huynh, B.L.; Mather, D.E.; Schreiber, A.W.; Toubia, J.; Baumann, U.; Shoaei, Z.; Stein, N.; Ariyadasa, R.; Stangoulis, J.C.; Edwards, J.; Shirley, N.; Langridge, P.; Fleury, D. Clusters of genes encoding fructan biosynthesizing enzymes in wheat and barley (2012), Plant Mol. Biol., 80, 299-314.
Organisms: Hordeum vulgare, Triticum aestivum
Function: metabolism (fructan-fructan 1-fructosyltransferase mediates linear beta(2->1) linkage elongation of 1-kestose and bifurcose to produce mixed levan) [Triticum aestivum, Hordeum vulgare]
Names used: 1-FFT [Triticum aestivum, Hordeum vulgare]; fructan:fructan 1-fructosyltransferase [Triticum aestivum, Hordeum vulgare]

De Sadeleer, E.; Vergauwen, R.; Struyf, T.; Le Roy, K.; Van den Ende, W. 1-FFT amino acids involved in high DP inulin accumulation in Viguiera discolor (2015), Front. Plant Sci., 6, 616.
Organisms: Helianthus tuberosus, Viguiera discolor
Protein: fft-1 (O81985) (gene fft-1) [Helianthus tuberosus]; fft (Q2WEC6) (gene fft) [Viguiera discolor]
Natural substrates and products: inulins, one of the fructan types with beta(2-1)-linkages, are elongated by fructan:fructan1-fructosyltransferase (1-FFT) using a fructosyl unit from a donor inulin to elongate the acceptor inulin molecule [Helianthus tuberosus]; inulins, one of the fructan types with beta(2-1)-linkages, are elongated by fructan:fructan1-fructosyltransferase (1-FFT) using a fructosyl unit from a donor inulin to elongate the acceptori inulin molecule [Viguiera discolor]
Substrates and products: 1-kestotriose is used as sole substrate, product analysis of wild-type and mutant enzyme reactions, overview [Viguiera discolor]; 1-kestotriose is used as sole substrate, product analysis, overview [Helianthus tuberosus]
Function: evolution (the enzyme is a member of the glycoside hydrolase family 32) [Viguiera discolor, Helianthus tuberosus]; metabolism (inulin synthesis is the result of the combined action of sucrose:sucrose 1-fructosyltransferase, 1-SST, EC 2.4.1.99, and fructan:fructan 1-fructosyltransferase, 1-FFT, where 1-SST catalyzes the formation of 1-kestotriose from two sucrose molecules, while releasing glucose. Secondly 1-FFT transfers fructosyl units from one inulin molecule to another to elongate the inulin chain) [Helianthus tuberosus]; three-dimensional structure and homology structure modeling based on the resolved three-dimensional structure of 6-SST/6-SFT from Pachysandra terminalis, overview [Helianthus tuberosus]; three-dimensional structure and homology structure modeling, based on the resolved three-dimensional structure of 6-SST/6-SFT from Pachysandra terminalis, overview [Viguiera discolor]
Variants: H308T (site-directed mutagenesis) [Viguiera discolor]; M19F (site-directed mutagenesis) [Viguiera discolor]
pH optimum: 5 (assay at) [Viguiera discolor, Helianthus tuberosus]
Thermal stability: 90 °C (recombinant enzyme, 5 min, inactivation) [Viguiera discolor, Helianthus tuberosus]
Cloning: gene fft, sequence comparisons, recombinant expression of wild-type and mutant enzymes in Pichia pastoris [Viguiera discolor]; gene fft-1, sequence comparisons, recombinant expression in Pichia pastoris [Helianthus tuberosus]
Names used: 1-FFT [Viguiera discolor, Helianthus tuberosus]; fructan:fructan 1-fructosyltransferase [Viguiera discolor, Helianthus tuberosus]

Garcia-Perez, M.; Lopez, M. Factors affecting fructosyltransferases and fructan exohydrolase activities in Agave tequilana Weber var. azul (2016), J. Plant Biochem. Biotechnol., 25, 147-154.
Organisms: Agave tequilana
Protein: A7LJR5
Inhibitors (-): Ag+ (10 mM, up to 90% inhibition); Hg2+ (10 mM, up to 90% inhibition); sodium deoxycholate (10 mM, 45% inhibition)
Names used: 1-FFT

Suarez-Gonzalez, E.M.; Lopez, M.G.; Delano-Frier, J.P.; Gomez-Leyva, J.F. Expression of the 1-SST and 1-FFT genes and consequent fructan accumulation in Agave tequilana and A. inaequidens is differentially induced by diverse (a)biotic-stress related elicitors (2014), J. Plant Physiol., 171, 359-372.
Organisms: Agave inaequidens, Agave tequilana
Protein: A7LJR5 (var. azul) [Agave tequilana]
Expression: up-regulated (0.2 mM jasmonic acid methyl ester induces a 85fold accumulation of fructooligosaccharide (FOS) in the stems of Agave inaequidens. Significant FOS accumulation in this species also occurs in response to treatments with 1 mM salicylic acid, 8% sucrose, and 10% polyethylene glycol) [Agave inaequidens]; up-regulated (elicitors such as salicylic acid and jasmonic acid methyl ester have a strong effect on fructooligosaccharide (FOS) accumulation. Exogenous application of 1 mM salicylic acid induces a 36fold accumulation of FOS of various degrees of polymerization in stems. 50 mM abscisic acid, 8% sucrose, and 1.0 mg/L kinetin also lead to a significant accumulation of low and high degrees of polymerization FOS in this species) [Agave tequilana]
Source tissue: leaf [Agave tequilana, Agave inaequidens]; semi-quantitative reverse transcriptase-PCR enzyme expression analysis in leaf and stem tissues [Agave tequilana, Agave inaequidens]; stem [Agave tequilana, Agave inaequidens]
Cloning: gene 1-FFT, semi-quantitative reverse transcriptase-PCR enzyme expression analysis [Agave inaequidens]; gene 1-SST, semi-quantitative reverse transcriptase-PCR enzyme expression analysis [Agave tequilana]
Names used: 1-FFT [Agave tequilana, Agave inaequidens]; fructan:fructan 1-fructosyltransferase [Agave tequilana, Agave inaequidens]